MNXR184872: [RNA-polymerase]-subunit kinase

Reaction: [a DNA-directed RNA-polymerase] (MNXM17364) + ATP (MNXM3) = ADP (MNXM40333)
Not balanced or not checked.
Compounds:
- [a DNA-directed RNA-polymerase] (MNXM17364; metacycM:DNA-directed-RNA-polymerases)
- ATP (MNXM3; chebi:30616), C10H12N5O13P3, charge -4, SMILES NC1=NC=NC2=C1N=CN2[C@@H]1O[C@H](COP(=O)([O-])OP(=O)([O-])OP(=O)([O-])[O-])[C@@H](O)[C@H]1O
- ADP (MNXM40333; chebi:456216), C10H12N5O10P2, charge -3, SMILES NC1=NC=NC2=C1N=CN2[C@@H]1O[C@H](COP(=O)([O-])OP(=O)([O-])[O-])[C@@H](O)[C@H]1O
EC numbers: 2.7.11.23 ([RNA-polymerase]-subunit kinase)

The same reaction in each source database:
- ModelSEED rxn42932: ATP + DNA-directed-RNA-polymerases = ADP
